Kinase: MAP3K20 (mitogen-activated protein kinase kinase kinase 20)
Organism: Homo sapiens
Source: PhosphoSitePlus kinase-substrate dataset
Notation: residue and position, then seven residues on each side, with modifiable residues in lower case

Substrates (3):
- CHEK2 (checkpoint kinase 2): T68 SsLEtVstQELYsIP (in vivo and in vitro)
- H3C1 (H3 clustered histone 1): S28 ATkAArksAPATGGV in Histone (in vivo and in vitro)
- MAP3K20 (mitogen-activated protein kinase kinase kinase 20): T162 sRFHNHttHMsLVGT in PK_Tyr_Ser-Thr (in vivo and in vitro); S165 HNHttHMsLVGTFPW in PK_Tyr_Ser-Thr (in vivo and in vitro); T161 AsRFHNHttHMsLVG in PK_Tyr_Ser-Thr (in vivo and in vitro)
